EC 5.1.3.41: fructoselysine 3-epimerase (BRENDA)
MetaCyc pathways: fructoselysine and psicoselysine degradation

Protein in Escherichia coli: studied in [Wiame 2004]
Natural substrates and products in Escherichia coli: N6-(D-fructosyl)-L-lysine -> N6-(D-psicosyl)-L-lysine [Wiame 2004]
Names used in Escherichia coli: FrlC [Wiame 2004]

References:
[Wiame 2004] Wiame, E.; Van Schaftingen, E. Fructoselysine 3-epimerase, an enzyme involved in the metabolism of the unusual Amadori compound psicoselysine in Escherichia coli (2004), Biochem. J., 378, 1047-1052.